MNXR192116: amygdalin beta-glucosidase

Reaction: D-glucose + (R)-prunasin = (R)-amygdalin + H2O
Mass and charge balanced.
Compounds:
- D-glucose (MNXM1364061; chebi:4167), C6H12O6, charge 0, SMILES OC[C@H]1OC(O)[C@H](O)[C@@H](O)[C@@H]1O
- (R)-prunasin (MNXM731718; chebi:17396), C14H17NO6, charge 0, SMILES N#C[C@H](O[C@@H]1O[C@H](CO)[C@@H](O)[C@H](O)[C@H]1O)C1=CC=CC=C1
- (R)-amygdalin (MNXM735862; chebi:17019), C20H27NO11, charge 0, SMILES N#C[C@H](O[C@@H]1O[C@H](CO[C@@H]2O[C@H](CO)[C@@H](O)[C@H](O)[C@H]2O)[C@@H](O)[C@H](O)[C@H]1O)C1=CC=CC=C1
- H2O (WATER; mnx:WATER), H2O, charge 0, SMILES [H]O[H]
EC numbers: 3.2.1.117 (amygdalin beta-glucosidase); 3.2.1.21 (beta-glucosidase)

The same reaction in each source database:
- KEGG R02985 (amygdalin beta-glucosidase): Prunasin + D-Glucose <=> Amygdalin + H2O
- MetaCyc AMYGDALIN-BETA-GLUCOSIDASE-RXN: (R)-amygdalin + H2O => (R)-prunasin + D-glucopyranose
- Rhea 14177: (R)-amygdalin + H2O = (R)-prunasin + D-glucose
- SABIO-RK 2837: D-Glucose + (R)-Prunasin = H2O + (R)-Amygdalin
- ModelSEED rxn02139 (amygdalin beta-glucosidase; R02985): D-Glucose + (R)-Prunasin = H2O + (R)-Amygdalin
